Reaction: piperacillin (MNXM160254) + H2O (WATER) = Substituted beta-amino acid (MNXM740674)
Not balanced or not checked.

The same reaction in each source database:
- SABIO-RK: H2O + Piperacillin = Substituted beta-amino acid

Names: beta-lactamase
EC numbers: 3.5.2.6 (beta-lactamase)
Source identifiers: SABIO-RK 7297
MetaNetX MNXR133355
